spermidine biosynthesis II

Source: MetaCyc pathway diagram

Processes:
1. ATP + asp => ADP + L-aspartyl-4-phosphate
   catalysed by: ThrA (needs or is activated by L-homoserine) (inhibited by thr, lys); AT3G02020; LysC; MetL; LysC (inhibited by lys, S-(2-aminoethyl)-L-cysteine, leu); YclM (needs or is activated by thr) (inhibited by lys); aspartate kinase (needs or is activated by Mg2+) (inhibited by thr); aspartate kinase II (aspartate kinase II β subunit, aspartate kinase II α subunit) (needs or is activated by K+, ammonium) (inhibited by lys); aspartokinase (aspartokinase β subunit, aspartokinase α subunit)
2. H+ + NADPH + L-aspartyl-4-phosphate <=> phosphate + L-aspartate-semialdehyde + NADP+
   catalysed by: Asd; aspartate semialdehyde dehydrogenase; Asd (inhibited by ammonium, tris, Na+, N-ethylmaleimide, glutathione, L-2-amino-4-oxo-5-chloropentanoate, L-cystine, iodoacetate, p-hydroxymercuribenzoate, K+, 5,5'-dithio-bis-2-nitrobenzoate, borate); Asd (inhibited by formaldehyde)
3. putrescine + L-aspartate-semialdehyde + NADPH + H+ => NADP+ + carboxyspermidine + H2O
   catalysed by: CANSDH; carboxyspermidine dehydrogenase
4. carboxyspermidine + H+ => CO2 + spermidine
   catalysed by: CANSDC; NspC; CASDC

Identifier: PWY-6559
